6-O-cis-methoxy-mycolyl-beta-D-mannopyranosyl-1-phosphoheptaprenol (cpd26562) in ModelSEED biochemistry

formula C126H234O12P, charge -1, mass 1970.0; SMILES CCCCCCCCCCCCCCCCCCCCCCCCC(C(=O)OC[C@H]1O[C@H](OP(=O)([O-])OC/C=C(\C)CC/C=C(\C)CC/C=C(\C)CC/C=C(\C)CC/C=C(\C)CC/C=C(\C)CCC=C(C)C)[C@@H](O)[C@@H](O)[C@@H]1O)[C@H](O)CCCCCCCCCCCCCCCCCC1CC1CCCCCCCCCCCCCCCCC(OC)C(C)CCCCCCCCCCCCCCCCCC; InChIKey PJQBWOHRXQEQKM-RRWWVROBSA-M

MetaCyc CPD1G-105

Formed in:
- C85-cis-methoxy-mycolate-pks13 + D-mannopyranosyl-1-phosphoheptaprenol <=> 6-O-cis-methoxy-mycolyl-beta-D-mannopyranosyl-1-phosphoheptaprenol + Polyketide-ACP-Proteins (rxn26609)
- C85-cis-methoxy-mycolate-pks13 + D-mannopyranosyl-1-phosphoheptaprenol <=> H+ + RH + 6-O-cis-methoxy-mycolyl-beta-D-mannopyranosyl-1-phosphoheptaprenol (rxn47147)
Consumed in:
- Trehalose 6-phosphate + 6-O-cis-methoxy-mycolyl-beta-D-mannopyranosyl-1-phosphoheptaprenol <=> D-mannopyranosyl-1-phosphoheptaprenol + 6-O-cis-methoxy-mycolyl-trehalose-6-phosphate (rxn26700)